A KEGG ortholog group

Reactions catalysed
- 1-Phosphatidyl-1D-myo-inositol 3,5-bisphosphate + H2O <=> 1-Phosphatidyl-1D-myo-inositol 5-phosphate + Orthophosphate (R10928)

Pathways
- Inositol phosphate metabolism (map00562)
- Metabolic pathways (map01100)
- Phosphatidylinositol signaling system (map04070)
- Autophagy - yeast (map04138)

Functional classification
- KEGG Orthology (KO) > Brite Hierarchies > Protein families: metabolism > Protein phosphatases and associated proteins
- Enzymes > 3. Hydrolases > 3.1  Acting on ester bonds > 3.1.3  Phosphoric-monoester hydrolases > 3.1.3.64  phosphatidylinositol-3-phosphatase
- Enzymes > 3. Hydrolases > 3.1  Acting on ester bonds > 3.1.3  Phosphoric-monoester hydrolases > 3.1.3.95  phosphatidylinositol-3,5-bisphosphate 3-phosphatase
- Protein phosphatases and associated proteins > Protein tyrosine phosphatases (PTPs) > Class I PTPs (Dual specificity phosphatases) > Myotubularins

This ortholog is myotubularin-related protein 6/7/8.
KEGG ortholog K18083
Symbol: MTMR6_7_8
EC: 3.1.3.64, 3.1.3.95

Genes in model organisms
- Homo sapiens (human): MTMR8, MTMR6, MTMR7
- Mus musculus (house mouse): Mtmr6, Mtmr7
- Drosophila melanogaster (fruit fly): Mtmr6
- Caenorhabditis elegans (nematode): mtm-6
- Saccharomyces cerevisiae (budding yeast): YMR1
- Rattus norvegicus (rat): Mtmr6, Mtmr7
- Danio rerio (zebrafish): mtmr6, mtmr8, mtmr7b, mtmr7a
- Schizosaccharomyces pombe (fission yeast): ymr1

Cross-references
- GO: 0004438 0052629

References
- Srivastava S et al. Phosphatidylinositol-3 phosphatase myotubularin-related protein 6 negatively regulates CD4 T cells. Mol Cell Biol 26:5595-602 (2006) doi:10.1128/MCB.00352-06
